Candidate Homo sapiens genes, from OCR of the figure and alias matching: GTF2H1, SQSTM1, KHDRBS1, NUP62, DCTN4, MAP1LC3A, PINK1

Caption: Similarly, mitophagy, the selective degradation of damaged or dysfunctional mitochondria, follows an analogous pathway. Dysfunctional mitochondria are tagged for degradation by autophagy adaptors such as p62/SQSTM1, which contains binding domains for ubiquitin and LC3. The process is facilitated by the ubiquitination of outer mitochondrial membrane OMM proteins by parkin, following recruitment and phosphorylation by PINK1. p62/Sequestosome-1 (SQSTM1), a selective autophagy receptor for degradation of ubiquitinated substrates; LC3, Microtubule-associated protein 1 light chain 3 beta; PINK1, Phosphatase and Tensin homolog (PTEN)-induced putative kinase 1; OMM, outer mitochondrial membrane
Paper: Targeting autophagy in astrocytes: a potential for neurodegenerative disease intervention. Maja Potokar, et al. Front Cell Neurosci. 2025;19(NA). PMC12066609, F3
Pathway figure: Similarly, mitophagy, the selective degradation of damaged or dysfunctional mitochondria, follows an analogous pathway
